Organism: Homo sapiens
Specific function: Regulates cell junction organization in epithelial cells. May play a role in the transition from adherens junction to tight junction assembly. May regulate F-actin polymerization required for tight junctional localization dynamics and affect the junctional localization of PARD6B. During podocyte differentiation may negatively regulate activity of FYN and subsequently the abundance of nephrin (By similarity).

Associated metabolites:
Nephrin

Gene Ontology:
Biological process: cell-cell adhesion
Cellular component: adherens junction; cell-cell junction; plasma membrane; integral to membrane

References:
PMID 15489334, PMID 11230166, PMID 15772651, PMID 22814378, PMID 24603971, PMID 25489052

Protein: Transmembrane protein 47 (gene TMEM47, UniProt Q9BQJ4, HMDBP13976); also called Brain cell membrane protein 1, Transmembrane 4 superfamily member 10